Organism: Hordeum vulgare (Barley)

Sub-pathway: 5-aminolevulinate from L-glutamyl-tRNA(Glu)
Step 1 of 2: Glutamyl-tRNA reductase 1, chloroplastic, gene HEMA1, UniProt Q42843, EC 1.2.1.70
  (S)-4-amino-5-oxopentanoate + tRNA(Glu) + NADP(+) = L-glutamyl-tRNA(Glu) + NADPH + H(+) [RHEA:12344]
  Location: Plastid, chloroplast
Step 1 of 2: Glutamyl-tRNA reductase 2, gene HEMA2, UniProt Q96563, EC 1.2.1.70
  (S)-4-amino-5-oxopentanoate + tRNA(Glu) + NADP(+) = L-glutamyl-tRNA(Glu) + NADPH + H(+) [RHEA:12344]
  Location: Plastid, chloroplast
Step 1 of 2: Glutamyl-tRNA reductase 3, chloroplastic, gene HEMA3, UniProt O65796, EC 1.2.1.70
  (S)-4-amino-5-oxopentanoate + tRNA(Glu) + NADP(+) = L-glutamyl-tRNA(Glu) + NADPH + H(+) [RHEA:12344]
  Location: Plastid, chloroplast
Step 2 of 2: Glutamate-1-semialdehyde 2,1-aminomutase, chloroplastic, gene GSA, UniProt P18492, EC 5.4.3.8
  (S)-4-amino-5-oxopentanoate = 5-aminolevulinate [RHEA:14265]
  Cofactors: pyridoxal 5'-phosphate
  Location: Plastid, chloroplast

Sub-pathway: coproporphyrinogen-III from 5-aminolevulinate
Step 1 of 4: Delta-aminolevulinic acid dehydratase, chloroplastic, gene HEMB, UniProt Q42836, EC 4.2.1.24
  2 5-aminolevulinate = porphobilinogen + 2 H2O + H(+) [RHEA:24064]
  Cofactors: Mg(2+)
  Location: Plastid, chloroplast
  Function: Catalyzes an early step in the biosynthesis of tetrapyrroles. Binds two molecules of 5-aminolevulinate per subunit, each at a distinct site, and catalyzes their condensation to form porphobilinogen (By similarity).
Step 4 of 4: Uroporphyrinogen decarboxylase, gene DCUP, UniProt Q42855, EC 4.1.1.37
  uroporphyrinogen III + 4 H(+) = coproporphyrinogen III + 4 CO2 [RHEA:19865]
  Location: Plastid, chloroplast

Sub-pathway: protoporphyrinogen-IX from coproporphyrinogen-III (O2 route)
Step 1 of 1: Oxygen-dependent coproporphyrinogen-III oxidase, chloroplastic, gene CPX, UniProt Q42840, EC 1.3.3.3
  coproporphyrinogen III + O2 + 2 H(+) = protoporphyrinogen IX + 2 CO2 + 2 H2O [RHEA:18257]
  Location: Plastid, chloroplast
  Function: Involved in the heme and chlorophyll biosynthesis. Catalyzes the aerobic oxidative decarboxylation of propionate groups of rings A and B of coproporphyrinogen-III to yield the vinyl groups in protoporphyrinogen-IX (By similarity).

Pathway: protoporphyrin-IX biosynthesis (porphyrin-containing compound metabolism) in Hordeum vulgare (Barley).
